DHCR7 (Homo sapiens): relations recorded in KEGG
These relations were computed from reaction records, so a cited paper may support only one of the underlying steps.

DHCR7 catalyses a step that precedes the step catalysed by CH25H [PMID 9465114, 9634533, 9653161, 9683613, 9852097, 15670717]; CYP46A1 [PMID 9465114, 10377398, 11969205, 14404284, 14640697, 15670717 and 3 more]; STS [PMID 1606923, 10049998, 15670717]; SULT2A1; SULT2B1 [PMID 9465114, 9634533, 9653161, 9683613, 12145317].